Organism: Schizosaccharomyces pombe
Source: Gene Ontology annotations (PomBase)

Targets (1):
- ste11 (SPBC32C12.02), DNA-binding transcription factor Ste11: target of MAP kinase activity, direct assay, during or as part of pheromone response MAPK cascade, PMID 15713656

Protein: spk1
Regulator gene: SPAC31G5.09c, MAP kinase Spk1
